Reaction: nitrite + 2 Ferricytochrome + H2O = 2 Ferrocytochrome + nitrate
Not balanced or not checked.

The same reaction in each source database:
- ModelSEED: 3 H+ + Nitrate + 2 Ferrocytochrome = H2O + Nitrite + 2 Ferricytochrome

Names: ferrocytochrome:nitrate oxidoreductase; R03071; nitrate reductase (cytochrome)
EC numbers: 1.9.6.1 (nitrate reductase (cytochrome))
Source identifiers: ModelSEED rxn11973
MetaNetX MNXR136772
